Gastric ulcer formation
Adverse outcome pathway 217, AOP-Wiki

Events in order:
1. Key event: Inhibition, PTGS-1 (Prostaglandin-endoperoxide synthase 1) [molecular level]
2. Key event: Activation, PTGS-1 (Prostaglandin-endoperoxide synthase 1) [molecular level]
3. Key event: Activation, PTGS-2 (Prostaglandin-endoperoxide synthase 2) [molecular level]
4. Key event: Inhibition, PTGS-2 (Prostaglandin-endoperoxide synthase 2) [molecular level]
5. Key event: Increase, leukocyte adherence [tissue level]
6. Key event: Increase, surfactant [molecular level]
7. Key event: Activate, phospholipase [molecular level]
8. Key event: Increase, ammonium (NH4+) [molecular level]
9. Key event: Increase, bicarbonate [molecular level]
10. Key event: Increase, mucous [molecular level]
11. Key event: Increase, mucosal blood flow [tissue level]
12. Key event: Increase, platelet aggregation [tissue level]
13. Key event: Increase, angiogenesis [tissue level]
14. Key event: Decrease, leukocyte adherence [tissue level]
15. Key event: Activate, leukocyte [cellular level]
16. Key event: Decrease, surfactant [molecular level]
17. Key event: Activate, mucosal defense [tissue level]
18. Adverse outcome: Activated, gastric ulcer formation [organ level]
19. Adverse outcome: Inhibit, gastric ulcer formation [organ level]

Causal links:
- Increase, leukocyte adherence leads to Activate, leukocyte (adjacent)
- Activation, PTGS-2 (Prostaglandin-endoperoxide synthase 2) leads to Decrease, leukocyte adherence (adjacent)
- Activation, PTGS-2 (Prostaglandin-endoperoxide synthase 2) leads to Increase, angiogenesis (adjacent)
- Activation, PTGS-1 (Prostaglandin-endoperoxide synthase 1) leads to Increase, platelet aggregation (adjacent)
- Activation, PTGS-1 (Prostaglandin-endoperoxide synthase 1) leads to Increase, mucosal blood flow (adjacent)
- Activation, PTGS-1 (Prostaglandin-endoperoxide synthase 1) leads to Increase, mucous (adjacent)
- Activation, PTGS-1 (Prostaglandin-endoperoxide synthase 1) leads to Increase, bicarbonate (adjacent)
- Increase, ammonium (NH4+) leads to Decrease, surfactant (adjacent)
- Activate, phospholipase leads to Decrease, surfactant (adjacent)
- Increase, surfactant leads to Activate, mucosal defense (adjacent)
- Increase, angiogenesis leads to Inhibit, gastric ulcer formation (adjacent)
- Increase, platelet aggregation leads to Inhibit, gastric ulcer formation (adjacent)
- Activate, leukocyte leads to Activated, gastric ulcer formation (adjacent)
- Increase, bicarbonate leads to Activate, mucosal defense (adjacent)
- Increase, mucous leads to Activate, mucosal defense (adjacent)
- Increase, mucosal blood flow leads to Activate, mucosal defense (adjacent)
- Activate, mucosal defense leads to Inhibit, gastric ulcer formation (adjacent)

Prototypical stressors: NonSteroidal Anti-Inflammatory Drugs (NSAID); Helicobacter pylori